# Metallothionein-3 (gene MT3, UniProt P25713, HMDBP08254, locus 16q13); also called GIF, GIFB, Growth inhibitory factor, MT-3, MT-III, Metallothionein-III

Organism: Homo sapiens
General function: Involved in metal ion binding
Specific function: Binds heavy metals. Contains three zinc and three copper atoms per polypeptide chain and only a negligible amount of cadmium. Inhibits survival and neurite formation of cortical neurons in vitro
Domains: Metallothio (PF00131)

## Associated metabolites
Copper

## Gene Ontology
Function: cation binding; ion binding; metal ion binding; binding

## References
PMID 15489334, PMID 1873033, PMID 1631128, PMID 1464312, PMID 8039715, PMID 7677777